MNXR162821: Triacylglycerol acylhydrolase (16:1(9Z)/20:4(5Z,8Z,11Z,14Z)/20:4(5Z,8Z,11Z,14Z))

Reaction: 1,2-Diacyl-sn-glycerol(16:1(9Z)/20:4(5Z,8Z,11Z,14Z)) (MNXM1091528) + (5Z,8Z,11Z,14Z)-eicosatetraenoate (MNXM1107770) = Triacylglycerol (16:1(9Z)/20:4(5Z,8Z,11Z,14Z)/20:4(5Z,8Z,11Z,14Z)) (MNXM1094201) + H2O (WATER)
Not balanced or not checked.

The same reaction in each source database:
- BiGG TAGAH_HDE_ARA_ARA_c (Triacylglycerol acylhydrolase (16:1(9Z)/20:4(5Z,8Z,11Z,14Z)/20:4(5Z,8Z,11Z,14Z))): H+ + Arachidonic acid + 1,2-Diacyl-sn-glycerol(16:1(9Z)/20:4(5Z,8Z,11Z,14Z)) = H2O H2O + Triacylglycerol (16:1(9Z)/20:4(5Z,8Z,11Z,14Z)/20:4(5Z,8Z,11Z,14Z))
